Pathway: N-acetylneuraminate degradation
Organism: Porphyromonas gingivalis (strain ATCC 33277 / DSM 20709 / CIP 103683 / JCM 12257 / NCTC 11834 / 2561)

Class: Amino-sugar metabolism

Sub-pathway: D-fructose 6-phosphate from N-acetylneuraminate
Step 5 of 5: Glucosamine-6-phosphate deaminase, gene nagB (PGN_0827), UniProt B2RJ01, EC 3.5.99.6
  alpha-D-glucosamine 6-phosphate + H2O = beta-D-fructose 6-phosphate + NH4(+) [RHEA:12172]
  Regulation: Allosterically activated by N-acetylglucosamine 6-phosphate (GlcNAc6P).
  Evidence for the pathway: by sequence model
